RHEA:60004: (L-glutamyl)(n+1)-gamma-L-glutamyl-L-glutamyl-[protein] + H2O = (L-glutamyl)(n)-gamma-L-glutamyl-L-glutamyl-[protein] + L-glutamate

Left side:
- (L-glutamyl)(n+1)-gamma-L-glutamyl-L-glutamyl-[protein]: POLYMER:15675; formula C10H12N2O6(C5H6NO3)n+1, charge (-2)(-1)n+1; polymer of CHEBI:143623
- H2O [water]: CHEBI:15377; formula H2O, charge 0; SMILES O
Right side:
- (L-glutamyl)(n)-gamma-L-glutamyl-L-glutamyl-[protein]: POLYMER:15519; formula C10H12N2O6(C5H6NO3)n, charge (-2)(-1)n; polymer of CHEBI:143623
- L-glutamate [L-glutamate(1−)]: CHEBI:29985; formula C5H8NO4, charge -1; SMILES [NH3+][C@@H](CCC(=O)[O-])C(=O)[O-]
Status: approved, chemically balanced.
Comment: The reaction continues until n=0. n is normally in the range of 3-8. For tubulin, the highest number known is n=21.

Enzymes curated in Swiss-Prot (26 proteins, 11 organisms):
- Homo sapiens (Human): AGBL2, Cytosolic carboxypeptidase 2 (Q5U5Z8; physiological direction left-to-right; by similarity); AGBL4, Cytosolic carboxypeptidase 6 (Q5VU57; physiological direction left-to-right; by similarity); AGBL5, Cytosolic carboxypeptidase-like protein 5 (Q8NDL9; physiological direction left-to-right; by similarity); AGBL3, Cytosolic carboxypeptidase 3 (Q8NEM8; physiological direction left-to-right; by similarity); AGBL1, Cytosolic carboxypeptidase 4 (Q96MI9; physiological direction left-to-right; by similarity); AGTPBP1, Cytosolic carboxypeptidase 1 (Q9UPW5; physiological direction left-to-right; experimental; PMID:22170066, PMID:24022482, PMID:30420557)
- Mus musculus (Mouse): Agbl4, Cytosolic carboxypeptidase 6 (Q09LZ8; physiological direction left-to-right; experimental; PMID:21074048, PMID:25103237, PMID:26829768, PMID:29593216); Agbl5, Cytosolic carboxypeptidase-like protein 5 (Q09M02; physiological direction left-to-right; experimental; PMID:24022482, PMID:26829768); Agbl1, Cytosolic carboxypeptidase 4 (Q09M05; physiological direction left-to-right; experimental; PMID:21074048); Agtpbp1, Cytosolic carboxypeptidase 1 (Q641K1; physiological direction left-to-right; experimental; PMID:21074048, PMID:22170066, PMID:25103237, PMID:29593216, PMID:30420557); Agbl2, Cytosolic carboxypeptidase 2 (Q8CDK2; physiological direction left-to-right; experimental; PMID:25103237); Agbl3, Cytosolic carboxypeptidase 3 (Q8CDP0; physiological direction left-to-right; experimental; PMID:25103237)
- Ailuropoda melanoleuca (Giant panda): AGBL5, Cytosolic carboxypeptidase-like protein 5 (D2GXM8; physiological direction left-to-right; by similarity)
- Bos taurus (Bovine): AGBL3, Cytosolic carboxypeptidase 3 (E1B9D8; physiological direction left-to-right; by similarity); AGBL5, Cytosolic carboxypeptidase-like protein 5 (Q58CX9; physiological direction left-to-right; by similarity)
- Caenorhabditis elegans: ccpp-6, Cytosolic carboxypeptidase 6 (Q09296; curator inference; PMID:20519502)
- Danio rerio (Zebrafish) (Brachydanio rerio): zte25, Cytosolic carboxypeptidase 2 (A6H8T7; physiological direction left-to-right; by similarity); agtpbp1, Cytosolic carboxypeptidase 1 (Q4U2V3; physiological direction left-to-right; by similarity); agbl5, Cytosolic carboxypeptidase-like protein 5 (Q68EI3; physiological direction left-to-right; by similarity)
- Gallus gallus (Chicken): AGTPBP1, Cytosolic carboxypeptidase 1 (E1C3P4; physiological direction left-to-right; by similarity)
- Macaca fascicularis (Crab-eating macaque) (Cynomolgus monkey): AGBL2, Cytosolic carboxypeptidase 2 (Q4R632; physiological direction left-to-right; by similarity)
- Rattus norvegicus (Rat): Agbl5, Cytosolic carboxypeptidase-like protein 5 (B2GV17; physiological direction left-to-right; by similarity)
- Xenopus laevis (African clawed frog): agtpbp1, Cytosolic carboxypeptidase 1 (Q6DD21; physiological direction left-to-right; by similarity)
- Xenopus tropicalis (Western clawed frog) (Silurana tropicalis): agtpbp1, Cytosolic carboxypeptidase 1 (A9JRL3; physiological direction left-to-right; by similarity); agbl5, Cytosolic carboxypeptidase-like protein 5 (B0JZV4; physiological direction left-to-right; by similarity); agbl2, Cytosolic carboxypeptidase 2 (Q0P4M4; physiological direction left-to-right; by similarity)

Literature: PMID:25103237, PMID:24022482
